Reaction: H+ + NADPH + O2 + 7-Ethoxycoumarin <-> H2O + NADP+ + 3-Hydroxy-7-ethoxycoumarin (SABIO-RK)

Homo sapiens: unspecific monooxygenase (EC 1.14.14.1), CYP2A6 (P11509). Source: Kinetic Analysis of Oxidation of Coumarins by Human Cytochrome P450 2A6 (PMID 15665333).
  - O2 + NADPH + 7-Ethoxycoumarin + H+ => H2O + 3-Hydroxy-7-ethoxycoumarin + NADP+; tissue liver; recombinant; pH 7.4, 37 °C; concentration(unknown compound) 2.5e-08 M, concentration(7-Ethoxycoumarin) 0 to 0.0002 M, Km(7-Ethoxycoumarin) 0.00012 ± 3e-05 M, kcat 0.133 ± 0.023 s^-1
  - O2 + NADPH + H+ + 7-Ethoxycoumarin => NADP+ + 3-Hydroxy-7-ethoxycoumarin + H2O; tissue liver; recombinant; pH 7.4, 37 °C; kcat 0.167 ± 0.017 s^-1, Km(7-Ethoxycoumarin) 1.5e-05 ± 5e-06 M, concentration(7-Ethoxycoumarin) 0 to 0.0002 M, concentration(unknown compound) 2.5e-08 M, concentration(Cytochrome b5) 2.5e-08 M
  - H+ + O2 + NADPH + 7-Ethoxycoumarin => H2O + 3-Hydroxy-7-ethoxycoumarin + NADP+; tissue liver; recombinant; pH 7.4, 37 °C; concentration(unknown compound) 2.5e-08 M, concentration(7-Ethoxycoumarin) 0 to 0.0002 M, kcat 0.1583 ± 0.03167 s^-1, Km(7-Ethoxycoumarin) 0.000124 ± 4.1e-05 M